MNXR186963: reaction in the MetaNetX namespace

Reaction: UDP (MNXM1102128) + Anthocyanidin-3-O-beta-D-glucosides (MNXM491515) = UDP-alpha-D-glucose (MNXM1364019) + a 4-H-anthocyanidin with a 3-hydroxy group (MNXM742166)
Mass and charge balanced.
Compounds:
- UDP (MNXM1102128; chebi:58223), C9H11N2O12P2, charge -3, SMILES O=C1C=CN([C@@H]2O[C@H](COP(=O)([O-])OP(=O)([O-])[O-])[C@@H](O)[C@H]2O)C(=O)N1
- Anthocyanidin-3-O-beta-D-glucosides (MNXM491515; seedM:cpd22373), C21H12O7*9, charge 1, SMILES [*]C1=C([*])C([*])=C(C2=[O+]C3=C([*])C([*])=C([*])C([*])=C3C=C2O[C@@H]2O[C@H](CO)[C@@H](O)[C@H](O)[C@H]2O)C([*])=C1[*]
- UDP-alpha-D-glucose (MNXM1364019; chebi:58885), C15H22N2O17P2, charge -2, SMILES O=C1C=CN([C@@H]2O[C@H](COP(=O)([O-])OP(=O)([O-])O[C@H]3O[C@H](CO)[C@@H](O)[C@H](O)[C@H]3O)[C@@H](O)[C@H]2O)C(=O)N1
- a 4-H-anthocyanidin with a 3-hydroxy group (MNXM742166; chebi:138177), C15HO2*9, charge 0, SMILES [*]C1=C([*])C([*])=C(C2=[O+]C3=C([*])C([*])=C([*])C([*])=C3C=C2[O-])C([*])=C1[*]

The same reaction in each source database:
- ModelSEED rxn46598: UDP-glucose + H+ + 3-OH-Anthocyanidins = UDP + Anthocyanidin-3-O-beta-D-glucosides
